Organism: Homo sapiens
Source: CollecTRI2
Regulator class: candidate transcription cofactor
Content: signed links from curated resources and from text mining of abstracts (ExTRI2); counts in brackets are statements of an increase or a decrease

Activated targets (39):
- MMP9 (matrix metallopeptidase 9): ExTRI2 (4 up, 0 down); PMID 12618764, 25200491
- VIM (vimentin): ExTRI2; PMID 19087274, 33761370
- TNF (tumor necrosis factor): ExTRI2; PMID 11274363
- ICAM1 (intercellular adhesion molecule 1): ExTRI2; PMID 21166929
- NUP62 (nucleoporin 62): ExTRI2; PMID 31005259
- DDIAS (DNA damage induced apoptosis suppressor): ExTRI2; PMID 27412911
- FOS (Fos proto-oncogene, AP-1 transcription factor subunit): ExTRI2 (6 up, 0 down); PMID 12622723, 10473620, 25885811, 26862884
- NOS3 (nitric oxide synthase 3): ExTRI2, GOA (2 up, 0 down); PMID 20551324, 21166929
- TH (tyrosine hydroxylase): ExTRI2; PMID 34168549
- PPARD (peroxisome proliferator activated receptor delta): ExTRI2; PMID 16943204
- ARG1 (arginase 1): ExTRI2; PMID 32745297
- MAP3K2 (mitogen-activated protein kinase kinase kinase 2): ExTRI2; PMID 11073940
- AKT1 (AKT serine/threonine kinase 1): ExTRI2; PMID 21820407
- KLF2 (KLF transcription factor 2): ExTRI2, GOA (7 up, 1 down); PMID 20551324, 29096169, 35695893, 20628425, 16166637, 26771354, 20671964, 19968965 and 2 more
- SNAI2 (snail family transcriptional repressor 2): ExTRI2 (2 up, 0 down); PMID 19087274, 33903121
- RETNLB (resistin like beta): ExTRI2; PMID 32745297
- GSTP1 (glutathione S-transferase pi 1): ExTRI2; PMID 19087274
- MEF2A (myocyte enhancer factor 2A): ExTRI2 (2 up, 0 down); PMID 21767578, 16260599
- PTGS2 (prostaglandin-endoperoxide synthase 2): ExTRI2; PMID 21244855
- GDNF (glial cell derived neurotrophic factor): ExTRI2; PMID 21130871
- NPPA (natriuretic peptide A): ExTRI2 (2 up, 0 down); PMID 21244855, 21792366
- NPPB (natriuretic peptide B): ExTRI2; PMID 21792366
- IL2 (interleukin 2): ExTRI2; PMID 16316418
- ZEB1 (zinc finger E-box binding homeobox 1): ExTRI2; PMID 19087274, 33761370
- MEF2C (myocyte enhancer factor 2C): ExTRI2; PMID 18834865, 15805119
- CKB (creatine kinase B): ExTRI2; PMID 19087274
- MAPK7 (mitogen-activated protein kinase 7): ExTRI2 (42 up, 1 down); PMID 23188731, 11160424, 12091247, 20671964, 15601854, 21166929, 10593883, 11387209 and 35 more
- JUN (Jun proto-oncogene, AP-1 transcription factor subunit): ExTRI2 (3 up, 0 down); PMID 14515274, 10330170
- PCNA (proliferating cell nuclear antigen): ExTRI2; PMID 17872495
- LEP (leptin): ExTRI2; PMID 29212175
- SPP1 (secreted phosphoprotein 1): ExTRI2; PMID 24111522
- RUNX2 (RUNX family transcription factor 2): ExTRI2; PMID 24111522
- KLF4 (KLF transcription factor 4): ExTRI2, GOA (9 up, 2 down); PMID 20551324, 29104011, 19968965, 31749391, 21166929, 26612856, 30732528
- THBD (thrombomodulin): ExTRI2; PMID 21166929
- SLTM (SAFB like transcription modulator): ExTRI2; PMID 33876843
- CYP24A1 (cytochrome P450 family 24 subfamily A member 1): ExTRI2 (2 up, 0 down); PMID 12048211
- MTOR (mechanistic target of rapamycin kinase): ExTRI2; PMID 35713705
- CHIA (chitinase acidic): ExTRI2; PMID 32745297
- PRKDC (protein kinase, DNA-activated, catalytic subunit): ExTRI2; PMID 31980741

Repressed targets (24):
- BAX (BCL2 associated X, apoptosis regulator): ExTRI2 (1 up, 1 down); PMID 25015774, 34176788
- BCL2 (BCL2 apoptosis regulator): ExTRI2 (1 up, 1 down); PMID 25015774, 34176788
- BCL2L11 (BCL2 like 11): ExTRI2; PMID 34245854
- BDNF (brain derived neurotrophic factor): ExTRI2; PMID 21647938
- BGLAP (bone gamma-carboxyglutamate protein): ExTRI2 (1 up, 3 down); PMID 25998381, 24111522
- CASP3 (caspase 3): ExTRI2; PMID 34176788
- COL2A1 (collagen type II alpha 1 chain): ExTRI2; PMID 20232315
- EDN1 (endothelin 1): ExTRI2; PMID 20628425
- ESR1 (estrogen receptor 1): ExTRI2; PMID 23950888
- FASLG (Fas ligand): ExTRI2; PMID 16710360
- FN1 (fibronectin 1): ExTRI2; PMID 23188731
- GSTM3 (glutathione S-transferase mu 3): ExTRI2; PMID 19087274
- KRT19 (keratin 19): ExTRI2; PMID 19087274
- KRT8 (keratin 8): ExTRI2; PMID 19087274
- MAPK8 (mitogen-activated protein kinase 8): ExTRI2 (0 up, 2 down); PMID 18358237
- PAK1 (p21 (RAC1) activated kinase 1): ExTRI2; PMID 25388666
- RPS6KA1 (ribosomal protein S6 kinase A1): ExTRI2; PMID 16626623
- SMAD2 (SMAD family member 2): ExTRI2; PMID 23188731
- SOX5 (SRY-box transcription factor 5): ExTRI2; PMID 20232315
- SOX6 (SRY-box transcription factor 6): ExTRI2; PMID 20232315
- SOX9 (SRY-box transcription factor 9): ExTRI2; PMID 20232315
- SP7 (Sp7 transcription factor): ExTRI2 (0 up, 3 down); PMID 25998381
- TGFB1 (transforming growth factor beta 1): ExTRI2; PMID 23188731
- VEGFA (vascular endothelial growth factor A): ExTRI2; PMID 20671964

Targets with no sign in the literature, given a positive sign by the database's default rules (9):
- CCND1 (cyclin D1): ExTRI2; PMID 15805119
- CDH1 (cadherin 1): ExTRI2; PMID 33761370
- FOSL1 (FOS like 1, AP-1 transcription factor subunit): ExTRI2; PMID 12622723, 33876843
- GMNN (geminin DNA replication inhibitor): ExTRI2; PMID 17406359
- MCM2 (minichromosome maintenance complex component 2): ExTRI2; PMID 17406359
- SCRIB (scribble planar cell polarity protein): ExTRI2; PMID 37583551
- SKOR1 (SKI family transcriptional corepressor 1): ExTRI2; PMID 30111810
- SPRR1B (small proline rich protein 1B): ExTRI2; PMID 12091247
- TRAF7 (TNF receptor associated factor 7): ExTRI2; PMID 37583551

Regulator: MAP2K5 (mitogen-activated protein kinase kinase 5)
